PPP1R8
Type: protein
Organism: Homo sapiens
Identifier: Q12972
Protein name: Nuclear inhibitor of protein phosphatase 1

Curated causal relations that act on it:
- CSNK2A1 (Casein kinase II subunit alpha) up-regulates the activity of PPP1R8 by phosphorylation at Ser204 (KNSRVTFsEDDEIIN), Thr161 (LGLPEEEtELDNLTE).
  Evidence (PMID 9407077; in vitro): Phosphorylation of NIPP-1 in a heterodimeric complex with the catalytic subunit of protein phosphatase-1 resulted in an activation of the holoenzyme without a release of NIPP-1. Sequencing and phosphoamino acid analysis of tryptic phosphopeptides enabled us to identify Ser178 and Ser199 as the phosphorylation sites of protein kinase A, whereas Thr161 and Ser204 were phosphorylated by protein kinase CK2.
- CSNK2A2 (Casein kinase II subunit alpha') up-regulates the activity of PPP1R8 by phosphorylation at Thr161 (LGLPEEEtELDNLTE), Ser204 (KNSRVTFsEDDEIIN).
  Evidence (PMID 9407077; in vitro): Phosphorylation of NIPP-1 in a heterodimeric complex with the catalytic subunit of protein phosphatase-1 resulted in an activation of the holoenzyme without a release of NIPP-1. Sequencing and phosphoamino acid analysis of tryptic phosphopeptides enabled us to identify Ser178 and Ser199 as the phosphorylation sites of protein kinase A, whereas Thr161 and Ser204 were phosphorylated by protein kinase CK2.
- LYN (Tyrosine-protein kinase Lyn) down-regulates the activity of PPP1R8 by phosphorylation at Tyr264 (FAFSGGLyGGLPPTH), Tyr335 (NEPKKKKyAKEAWPG).
  Evidence (PMID 11104670; in vitro): Tyrosine phosphorylation of NIPP1 by Lyn was abolished by the Tyr-264 to Asp mutation.
  Evidence (PMID 11104670; in vitro): Lyn phosphorylates both Tyr-264 and Tyr-335, but that the phosphorylation of Tyr-335 is dependent on the association of NIPP1 with RNA. The inhibitory potency of the C-terminal site of NIPP1 was decreased by phosphorylation of Tyr-335 and by the addition of RNA.
- PRKACA (cAMP-dependent protein kinase catalytic subunit alpha) down-regulates the activity of PPP1R8 by phosphorylation at Ser199 (PKRKRKNsRVTFSED), Ser178 (TAHNKRIsTLTIEEG).
  Evidence (PMID 9407077; in vitro): NIPP-1 is the RNA-binding subunit of a major species of protein phosphatase-1 in the nucleus. The purified recombinant protein was a potent (Ki = 9.9 +/- 0.3 pM) and specific inhibitor of protein phosphatase-1 and was stoichiometrically phosphorylated by protein kinases A and CK2. At physiological ionic strength, phosphorylation by these protein kinases drastically decreased the inhibitory potency of free NIPP-1. Sequencing and phosphoamino acid analysis of tryptic phosphopeptides enabled us to identify Ser178 and Ser199 as the phosphorylation sites of protein kinase A